LINC01679 (Homo sapiens): relations recorded in Comparative Toxicogenomics Database
This database curates links between chemicals and genes. Its gene-to-gene pairs are inferred by rule, often only because both genes are linked to the same chemical, so the cited papers may not show a direct effect.

LINC01679 controls expression of CELF3 [PMID 33656867]; PGPEP1 [PMID 33656867]; PSMB11 [PMID 33656867]; ZNF37A [PMID 33656867].
LINC01679 is affected by reactive oxygen species [PMID 33656867].